Interaction between insulin and interferon-alfa signaling pathway
Targeting host factors: A novel rationale for the management of hepatitis C virus. Mahmoud Aboelneen Khattab. World J Gastroenterol. 2009 Jul 28;15(28):3472-3479. PMC2715971, F2

Interaction between insulin and interferon-alfa signaling pathway. SOCs: Suppressor of cytokine signaling; PA2A: Protein phosphatase 2A; PI3K: Phosphatidil-Inositol 3-kinase; JAK: Janus kinase; STAT: Signal transduction and activator of transcription; TYK2: Tyrosine kinase 2; Dotted lines: Represent inhibition; Continuous lines: Represent activation.

Automatic matches of the figure's words to Homo sapiens gene names (unchecked): IFNAR2, IFNAR1, TYK2, JAK1, STAT2, STAT1
